Ortholog: protein STE50
KEGG ortholog K19841
Symbol: STE50

Pathways
MAPK signaling pathway - yeast (map04011)

Genes in model organisms
Saccharomyces cerevisiae (budding yeast): STE50
